Curated model of A. baumannii ATCC 19606 (BioModels MODEL2406250008): Pentose phosphate pathway; rn00230 Purine metabolism
Organism: Acinetobacter baumannii ATCC 19606 = CIP 70.34 = JCM 6841
1 reaction and 2 genes.

1. D-Ribose 1,5-phosphomutase, EC 5.4.2.2, 5.4.2.7
   alpha-D-Ribose 1-phosphate ⇌ D-Ribose 5-phosphate  (cytoplasm)
   Genes: PROKKA_00114 or PROKKA_01038